a neolactoside IV(2)-alpha-Fuc-nLc4Cer(d18:1(4E)) + H2O = a neolactoside nLc4Cer(d18:1(4E)) + L-fucose
Rhea reaction RHEA:48224

Participants:
- a neolactoside IV(2)-alpha-Fuc-nLc4Cer(d18:1(4E)) [α-L-Fuc-(1→2)-β-D-Gal-(1→4)-β-D-GlcNAc-(1→3)-β-D-Gal-(1→4)-β-D-Glc-(1→1')-Cer]: CHEBI:28691; formula C51H89N2O27R, charge 0; SMILES *C(=O)N[C@@H](CO[C@@H]1O[C@H](CO)[C@@H](O[C@@H]2O[C@H](CO)[C@H](O)[C@H](O[C@@H]3O[C@H](CO)[C@@H](O[C@@H]4O[C@H](CO)[C@H](O)[C@H](O)[C@H]4O[C@@H]4O[C@@H](C)[C@@H](O)[C@@H](O)[C@@H]4O)[C@H](O)[C@H]3NC(C)=O)[C@H]2O)[C@H](O)[C@H]1O)[C@H](O)/C=C/CCCCCCCCCCCCC
- H2O [water]: CHEBI:15377; formula H2O, charge 0; SMILES O
- a neolactoside nLc4Cer(d18:1(4E)) [β-D-galactosyl-(1→4)-N-acetyl-β-D-glucosaminyl-(1→3)-β-D-galactosyl-(1→4)-β-D-glucosylceramide]: CHEBI:17006; formula C45H79N2O23R, charge 0; SMILES [1*]C(=O)N[C@@H](CO[C@@H]1O[C@H](CO)[C@@H](O[C@@H]2O[C@H](CO)[C@H](O)[C@H](O[C@@H]3O[C@H](CO)[C@@H](O[C@@H]4O[C@H](CO)[C@H](O)[C@H](O)[C@H]4O)[C@H](O)[C@H]3NC(C)=O)[C@H]2O)[C@H](O)[C@H]1O)[C@H](O)/C=C/CCCCCCCCCCCCC
- L-fucose [L-fucopyranose]: CHEBI:2181; formula C6H12O5, charge 0; SMILES C[C@@H]1OC(O)[C@@H](O)[C@H](O)[C@@H]1O
Reaction SMILES (left to right): *C(=O)N[C@@H](CO[C@@H]1O[C@H](CO)[C@@H](O[C@@H]2O[C@H](CO)[C@H](O)[C@H](O[C@@H]3O[C@H](CO)[C@@H](O[C@@H]4O[C@H](CO)[C@H](O)[C@H](O)[C@H]4O[C@@H]4O[C@@H](C)[C@@H](O)[C@@H](O)[C@@H]4O)[C@H](O)[C@H]3NC(C)=O)[C@H]2O)[C@H](O)[C@H]1O)[C@H](O)/C=C/CCCCCCCCCCCCC.[H]O[H]>>[1*]C(=O)N[C@@H](CO[C@@H]1O[C@H](CO)[C@@H](O[C@@H]2O[C@H](CO)[C@H](O)[C@H](O[C@@H]3O[C@H](CO)[C@@H](O[C@@H]4O[C@H](CO)[C@H](O)[C@H](O)[C@H]4O)[C@H](O)[C@H]3NC(C)=O)[C@H]2O)[C@H](O)[C@H]1O)[C@H](O)/C=C/CCCCCCCCCCCCC.C[C@@H]1OC(O)[C@@H](O)[C@H](O)[C@@H]1O
Status: approved, chemically balanced.

Enzymes curated in Swiss-Prot (6 proteins, 6 organisms):
- Homo sapiens (Human): FUCA1, Tissue alpha-L-fucosidase (P04066; physiological direction left-to-right; experimental; PMID:9741689)
- Bos taurus (Bovine): FUCA1, Tissue alpha-L-fucosidase (Q2KIM0; physiological direction left-to-right; by similarity)
- Canis lupus familiaris (Dog) (Canis familiaris): FUCA1, Tissue alpha-L-fucosidase (P48300; physiological direction left-to-right; by similarity)
- Macaca fascicularis (Crab-eating macaque) (Cynomolgus monkey): FUCA1, Tissue alpha-L-fucosidase (Q60HF8; physiological direction left-to-right; by similarity)
- Mus musculus (Mouse): Fuca1, Tissue alpha-L-fucosidase (Q99LJ1; physiological direction left-to-right; by similarity)
- Rattus norvegicus (Rat): Fuca1, Tissue alpha-L-fucosidase (P17164; physiological direction left-to-right; by similarity)

Literature: PMID:9741689
